Causal activity model. Organism: Mus musculus.

1. hyaluronan synthase activity, enabled by Has1 [PMID 10455188, PMID 8626618]
   occurs in: plasma membrane [PMID 10455188, PMID 8626618]
   part of: hyaluronan biosynthetic process [PMID 10455188, PMID 8626618]
   provides input for step 4 (Abcc5 ABC-type transporter activity)
2. hyaluronan synthase activity, enabled by Has2 [PMID 10455188]
   occurs in: plasma membrane [PMID 10455188]
   part of: hyaluronan biosynthetic process [PMID 10455188, PMID 8798545]
   provides input for step 4 (Abcc5 ABC-type transporter activity)
3. hyaluronan synthase activity, enabled by Has3 [PMID 10455188]
   occurs in: plasma membrane [PMID 10455188]
   part of: hyaluronan biosynthetic process [PMID 10455188]
   provides input for step 4 (Abcc5 ABC-type transporter activity)
4. ABC-type transporter activity, enabled by Abcc5 [PMID 15345330, PMID 17540771]
   occurs in: plasma membrane [PMID 15345330, PMID 17540771]
   part of: hyaluronan biosynthetic process [PMID 15345330, PMID 17540771]
   primary input: hyaluronic acid [PMID 15345330, PMID 17540771]
   provides input for step 5 (Cemip hyalurononglucosaminidase activity)
5. hyalurononglucosaminidase activity, enabled by Cemip [PMID 28189611, PMID 28284715]
   part of: hyaluronan metabolic process [PMID 28189611, PMID 28284715]

Gene products: Abcc5, Cemip, Has1, Has2, Has3

Model: hyaluronan biosynthetic process (Mouse)
Sourced from: gomodel:R-HSA-2142850